MNXR130706: asparaginase

Reaction: D-aspartate + hydroxylamine = D-Aspartyl-beta-hydroxamate + H2O
Not balanced or not checked.
Compounds:
- D-aspartate (MNXM1364496; chebi:29990), C4H6NO4, charge -1, SMILES [NH3+][C@H](CC(=O)[O-])C(=O)[O-]
- hydroxylamine (MNXM730229; chebi:15429), H3NO, charge 0, SMILES [H]ON([H])[H]
- D-Aspartyl-beta-hydroxamate (MNXM167546; sabiorkM:26832)
- H2O (WATER; mnx:WATER), H2O, charge 0, SMILES [H]O[H]
EC numbers: 3.5.1.1 (asparaginase)

The same reaction in each source database:
- SABIO-RK 11678: H2O + D-Aspartyl-beta-hydroxamate = Hydroxylamine + D-Aspartate
